N(omega)-methyl-L-arginyl-[protein] + S-adenosyl-L-methionine = N(omega),N(omega)-dimethyl-L-arginyl-[protein] + S-adenosyl-L-homocysteine + H(+)
Rhea reaction RHEA:48104

Left side:
- N(omega)-methyl-L-arginyl-[protein]: GENERIC:11990; reactive part N(omega)-methyl-L-arginine residue (CHEBI:65280)
- S-adenosyl-L-methionine [S-adenosyl-L-methionine zwitterion]: CHEBI:59789; formula C15H23N6O5S, charge 1; SMILES C[S+](CC[C@H]([NH3+])C(=O)[O-])C[C@H]1O[C@@H](n2cnc3c(N)ncnc32)[C@H](O)[C@@H]1O
Right side:
- N(omega),N(omega)-dimethyl-L-arginyl-[protein]: GENERIC:11991; reactive part N(omega),N(omega)-dimethyl-L-arginine residue (CHEBI:61897)
- S-adenosyl-L-homocysteine [S-adenosyl-L-homocysteine zwitterion]: CHEBI:57856; formula C14H20N6O5S, charge 0; SMILES Nc1ncnc2c1ncn2[C@@H]1O[C@H](CSCC[C@H]([NH3+])C(=O)[O-])[C@@H](O)[C@H]1O
- H(+) [hydron]: CHEBI:15378; formula H, charge 1; SMILES [H+]
Reaction SMILES (left to right): *N[C@@H](CCCNC(=[NH2+])NC)C(*)=O.C[S+](CC[C@H]([NH3+])C(=O)[O-])C[C@H]1O[C@@H](N2C=NC3=C2N=CN=C3N)[C@H](O)[C@@H]1O>>*N[C@@H](CCCNC(=[NH2+])N(C)C)C(*)=O.NC1=NC=NC2=C1N=CN2[C@@H]1O[C@H](CSCC[C@H]([NH3+])C(=O)[O-])[C@@H](O)[C@H]1O.[H+]
Status: approved, chemically balanced.
Cross-references: MetaCyc RXN-16891; KEGG R11217
Comment: RHEA:48104 part of RHEA:48096

Enzymes curated in Swiss-Prot (6 proteins, 5 organisms):
- Homo sapiens (Human): PRMT1, Protein arginine N-methyltransferase 1 (Q99873; physiological direction left-to-right; experimental; PMID:22095282, PMID:26575292)
- Mus musculus (Mouse): Prmt1, Protein arginine N-methyltransferase 1 (Q9JIF0; physiological direction left-to-right; experimental; PMID:19858291)
- Rattus norvegicus (Rat): Prmt1, Protein arginine N-methyltransferase 1 (Q63009; physiological direction left-to-right; experimental; PMID:19405910)
- Xenopus laevis (African clawed frog): prmt1-b, Protein arginine N-methyltransferase 1-B (Q6VRB0; physiological direction left-to-right; curator inference; PMID:18636753); prmt1-a, Protein arginine N-methyltransferase 1-A (Q8AV13; physiological direction left-to-right; curator inference; PMID:12466543)
- Xenopus tropicalis (Western clawed frog) (Silurana tropicalis): prmt1, Protein arginine N-methyltransferase 1 (Q28F07; physiological direction left-to-right; by similarity)

Literature: PMID:11724789, PMID:9752719, PMID:9642256, PMID:10713084
